ANN6, annexin D6 (Arabidopsis thaliana)

Lipid-related gene in the LIPID MAPS Proteome Database (LMP009855). Gene ID 830886. UniProt Q9LX08.

Synonyms: ANNAT6; annexin 6; ANNEXIN ARABIDOPSIS THALIANA 6; F18D22.3
Alternate names: annexin D6
Induction: Up-regulated by heat shock, dehydration and salt stresses. {ECO:0000269 PubMed:16531057}.
Similarity: Belongs to the annexin (TC 1.A.31.1) family. {ECO:0000305}.
Similarity: Contains 4 annexin repeats. {ECO:0000305}.
Tissue Specificity: Expressed in flowers. {ECO:0000269 PubMed:11457958}.
GO function: calcium ion binding (IEA); calcium-dependent phospholipid binding (IEA)
GO process: response to cold (IEP); response to heat (IEP); response to red or far red light (IEP); response to salt stress (IEP); response to water deprivation (IEP)
Domains: Annexin; Annexin repeat, conserved site; Annexin, plant; Annexin_repeat